opposing roles of aif in apoptosis and cell survival

Organism: Homo sapiens
Source: BioCarta (as imported by the Pathway Interaction Database) aifpathway

Outcomes:
- DNA fragmentation during apoptosis: positive regulators: AIF (AIFM1)
- removal of superoxide radicals: positive regulators: AIF (AIFM1)

Steps (the source gives no order; links and order are inferred where one step's product is used by another):

Reaction 1
Inputs: ADPRT (PARP1)
Outputs: ADPRT (PARP1)
Positive regulators: the process DNA damage
Next: step 2

Reaction 2: Transport
Inputs: AIF (AIFM1)
Outputs: AIF (AIFM1) [cytoplasm]
Catalyst: ADPRT (PARP1)
Next: step 3, removal of superoxide radicals

Reaction 3: Transport
Inputs: AIF (AIFM1) [cytoplasm]
Outputs: AIF (AIFM1) [nucleus]
Negative regulators: BCL-XL (BCL2L1)
Next: DNA fragmentation during apoptosis

Participating genes (3): AIFM1, BCL2L1, PARP1